Organism: Aspergillus clavatus (strain ATCC 1007 / CBS 513.65 / DSM 816 / NCTC 3887 / NRRL 1 / QM 1276 / 107)

Member: Probable NAD(P)H-dependent D-xylose reductase xyrA, gene xyrA, UniProt A1CRI1, EC 1.1.1.430, 1.1.1.431
  D-xylose + NADH + H(+) => xylitol + NAD(+) [RHEA:27441]
  D-xylose + NADPH + H(+) => xylitol + NADP(+) [RHEA:27445]
  Function: Catalyzes the initial reaction in the xylose utilization pathway by reducing D-xylose into xylitol. Xylose is a major component of hemicelluloses such as xylan. Most fungi utilize D-xylose via three enzymatic reactions, xylose reductase (XR), xylitol dehydrogenase (XDH), and xylulokinase, to form xylulose 5-phosphate, which enters pentose phosphate pathway.
  Evidence for the pathway: by similarity

Pathway: D-xylose degradation (carbohydrate metabolism) in Aspergillus clavatus (strain ATCC 1007 / CBS 513.65 / DSM 816 / NCTC 3887 / NRRL 1 / QM 1276 / 107).
